MNXR192379: sugar-phosphatase

Reaction: (2S,4R,5S,6R)-6-(hydroxymethyl)oxane-2,4,5-triol (MNXM1107110) + 2 H(+) (MNXM1) + phosphate (MNXM9) = 2-deoxy-D-glucose 6-phosphate (MNXM730536) + H2O (WATER)
Mass and charge balanced.
Compounds:
- (2S,4R,5S,6R)-6-(hydroxymethyl)oxane-2,4,5-triol (MNXM1107110; chebi:125684), C6H12O5, charge 0, SMILES OC[C@H]1O[C@H](O)C[C@@H](O)[C@@H]1O
- H(+) (MNXM1; mnx:PROTON), H, charge 1, SMILES [H+]
- phosphate (MNXM9; chebi:43474), HO4P, charge -2, SMILES [H]OP(=O)([O-])[O-]
- 2-deoxy-D-glucose 6-phosphate (MNXM730536; chebi:16043), C6H13O8P, charge 0, SMILES O=CC[C@@H](O)[C@H](O)[C@H](O)COP(=O)(O)O
- H2O (WATER; mnx:WATER), H2O, charge 0, SMILES [H]O[H]
EC numbers: 3.1.3.23 (sugar-phosphatase)

The same reaction in each source database:
- SABIO-RK 9959: H2O + 2-Deoxyglucose 6-phosphate = Phosphate + 2-Deoxyglucose
